Organism: Pseudomonas aeruginosa PAO1
Location: Cytoplasmic
Specific function: hydrolase activity, hydrolyzing O-glycosyl compounds

Protein: hypothetical protein (PA3518)